Cacna1d (MGI:MGI:88293)
Organism: Mus musculus
Type: Gene Ontology causal activity model

Annotated activities:
- Cacna1d has high voltage-gated calcium channel activity [direct assay: PMID 12900400, PMID 31848688]
- Cacna1d acts causally upstream of or within calcium ion transmembrane transport (occurs in sinoatrial node; occurs in cardiac pacemaker cell of sinoatrial node) [mutant phenotype: PMID 12700358]
- Cacna1d acts causally upstream of or within sensory perception of sound [mutant phenotype: PMID 17074442]
- Cacna1d acts causally upstream of or within regulation of heart rate by cardiac conduction (occurs in sinoatrial node) [mutant phenotype: PMID 12700358]
- Cacna1d acts causally upstream of or within membrane depolarization during SA node cell action potential (occurs in sinoatrial node; occurs in cardiac pacemaker cell of sinoatrial node) [mutant phenotype: PMID 12700358]
- Cacna1d acts causally upstream of or within adenylate cyclase-modulating G protein-coupled receptor signaling pathway [mutant phenotype: PMID 16706838]
- Cacna1d has protein binding [physical interaction: PMID 31848688]
- Cacna1d has protein binding; input Stx1a [physical interaction: PMID 10468580]
- Cacna1d has voltage-gated calcium channel activity involved SA node cell action potential; occurs in cardiac pacemaker cell of sinoatrial node; occurs in sinoatrial node [mutant phenotype: PMID 15932895]
Other statements:
- Cacna1d (active in synaptic ribbon) [direct assay: PMID 31848688]
- Cacna1d (located in plasma membrane) [curator inference: PMID 12900400]
- Cacna1d (located in plasma membrane) [direct assay: PMID 10468580]
- Cacna1d (part of voltage-gated calcium channel complex) [author statement supported by traceable reference: PMID 11296258]